hydroxyacylglutathione hydrolase
KEGG ortholog K01069
Symbol: gloB, gloC, HAGH
EC: 3.1.2.6

Reactions catalysed
* (R)-S-Lactoylglutathione + H2O <=> Glutathione + (R)-Lactate (R01736)

Pathways
* Pyruvate metabolism (map00620)
* Metabolic pathways (map01100)

Functional classification
* Enzymes > 3. Hydrolases > 3.1  Acting on ester bonds > 3.1.2  Thioester hydrolases > 3.1.2.6  hydroxyacylglutathione hydrolase

Genes in model organisms
* Homo sapiens (human): HAGH, HAGHL
* Mus musculus (house mouse): Hagh
* Drosophila melanogaster (fruit fly): tzn
* Caenorhabditis elegans (nematode): Y17G7B.3
* Saccharomyces cerevisiae (budding yeast): GLO2, GLO4
* Arabidopsis thaliana (thale cress): GLX2-4, GLX2-5, GLX2-1, GLY2
* Escherichia coli K-12 MG1655: gloB, gloC
* Bacillus subtilis subsp. subtilis 168: yqgX
* Rattus norvegicus (rat): Hagh
* Danio rerio (zebrafish): hagh
* Schizosaccharomyces pombe (fission yeast): SPOM_SPCC13B11.03C, glo2
* Oryza sativa japonica (Japanese rice): 4332736, 4347581
* Mycobacterium tuberculosis H37Rv: Rv2581c
* Pseudomonas aeruginosa PAO1: PA0832, PA1813
* Synechocystis sp. PCC 6803: HAGH1

Cross-references
* COG: COG0491
* GO: 0004416

References
* O'Young J et al. Escherichia coli glyoxalase II is a binuclear zinc-dependent metalloenzyme. Arch Biochem Biophys 459:20-6 (2007) doi:10.1016/j.abb.2006.11.024
* Reiger M et al. Deciphering the role of the type II glyoxalase isoenzyme YcbL (GlxII-2) in Escherichia coli. FEMS Microbiol Lett 362:1-7 (2015) doi:10.1093/femsle/fnu014
